Regulon: RPH1 regulon
Organism: Saccharomyces cerevisiae S288c
Source: YEASTRACT+ (part 1 of 4)
Targets: 5779 genes: 92 with DNA binding evidence, 5766 with expression evidence, 79 with both
Sign: positive means that the factor raises the gene's expression
Systematic name: YER169W
Product: Rph1p

Chip-on-chip (direct evidence; Harbison 2004, PMID 15343339). Strain S288c. Condition: YPD medium; mid-log phase. Genes bound (8):
TPS1, UTP6, RPS18A, TFA2, SGD1, YLR338W, EDS1, CSG2

Chip-on-chip (direct evidence; Harbison 2004, PMID 15343339). Strain S288c. Genes bound (30):
ADH7, AAD3, CTH1, GIR2, YDR154C, CPR1, RPA14, YDR157W, HOM2, MRX10, PRB1, HHY1, BMH1, IGD1, SSC1, TAH11, RIX7, IRC19, BPT1, MRPL4, CUE4, TSL1, ZWF1, VIK1, YPL251W,
HST2, CIP1, YJL068C, YJL067W, YDR210C-D

Chip-on-chip (direct evidence; Harbison 2004, PMID 15343339). Strain S288c. Condition: SC medium; mid-log phase. Genes bound (14):
OCA6, DOS2, TVP23, MNN10, PRP3, VPS52, PRP22, SRL2, YLR302C, YLR339C, SPO77, IAI11, YER138C, YDR210C-D

ChIP (direct evidence; Liang 2011, PMID 21296759). Strain S288c. Condition: YPD medium; mid-log phase. Genes bound (1):
PHR1

ChIP (direct evidence; Li 2017, PMID 28334815). Strain BY4741. Condition: YPD. Genes bound (3):
STP4, RNR2, PHR1

Chip-on-chip (direct evidence; Lee 2002, PMID 12399584). Strain S288c. Condition: YPD medium; mid-log phase. Genes bound (39):
YCL065W, VAC17, YCX1, GID12, RAD57, PLP1, CCT6, SEM1, ATP17, RPN9, ECM11, RPL27B, TRS31, DIG2, VAC8, ARO2, HSE1, LAM1, RPL40A, NIT2, AIM25, OAC1, YKL033W-A, TTI1, GCN3,
SPH1, RPS19A, YPL039W, SWH1, PDR3, YBR032W, EDS1, MRX18, SNR190, EMT3, SNR6, YNCE0027C, YNCB0001W, YNCJ0019C

lacZ - wt vs TF mutant (indirect evidence; Jang 1999, PMID 10523651). Strain S288c. Condition: methylmethanesulphonate presence. Genes negatively regulated (1):
PHR1

lacZ - wt vs TF mutant (indirect evidence; Oshiro 2003, PMID 12799368). Strain S288c. Condition: cells grown in complete synthetic medium containing 2% glucose with 50 µM inositol and harvested in the stationary phase. Genes negatively regulated (1):
DPP1

Microarray analysis - wt vs TF mutant (indirect evidence; Reimand 2010, PMID 20385592). Strain S288c. Condition: YPD medium; mid-log phase. Genes negatively regulated (1):
TVS1

Microarray analysis - wt vs TF mutant (indirect evidence; Weiner 2012, PMID 22912562). Strain S288c. Condition: Diamide exposure-45min. Genes positively regulated (1):
SNZ1

Microarray analysis - wt vs TF mutant (indirect evidence; Schroeder 2013, PMID 23747251). Strain S288c. Condition: Addition of 50mM menadione or ethanol. Genes negatively regulated (14):
SPP381, IFA38, YPC1, CMR1, DOT6, RNH203, ATG16, SIP3, YNL193W, MFA2, DCP2, TRE1, NIP100, MEX67

Microarray analysis - WT vs TF Deletion (indirect evidence; Schroeder 2013, PMID 23747251). Strain DBY2006. Condition: 24h men: Cultures grown in minimal dextrose medium supplemented with essential amino acids at 30°C, 200 rpm. Cells treated with 50 µM menadione during exponential growth (OD600 0.5 to 2.0). RNA harvested at 24 h (day 1 of chronological lifespan, post-diauxic/stationary phase). Genes negatively regulated (8):
MAL33, RPH1, ELP6, KAR9, YBR298C-A, YCR095W-A, YIR018C-A, YAR035C-A

Microarray analysis - wt vs TF mutant (indirect evidence; Schroeder 2013, PMID 23747251). Strain S288c. Condition: Addition of 50mM menadione or ethanol. Genes positively regulated (30):
MAL31, YCL002C, RDS1, AAD3, COS7, VPS54, YAP6, COS12, CSE1, COG1, CCM1, LAM4, IRR1, DAL3, PAU15, YIR042C, IPA1, CBT1, SDS22, STB6, TUB1, ADG3, DYN3, SIL1, RPB2,
AMF1, DIM1, TPO3, GPH1, PZF1

Microarray analysis - WT vs TF Deletion (indirect evidence; Schroeder 2013, PMID 23747251). Strain DBY2006. Condition: 2h men: Cultures grown in minimal dextrose medium supplemented with essential amino acids at 30°C, 200 rpm. Cells treated with 50 µM menadione during exponential growth (OD600 0.5 to 2.0). RNA harvested at 2 h (exponential phase). Genes negatively regulated (17):
RPS16B, RPS29B, RPL37B, RPH1, RPL26B, RPL24B, RPS27B, RPL40A, RPS22A, RPL43B, RPL14A, RPS21A, RPL22A, RPL38, RPL33B, YCR024C-B, YLR264C-A

Microarray analysis - WT vs TF Deletion (indirect evidence; Schroeder 2013, PMID 23747251). Strain DBY2006. Condition: 24h nt: Cultures grown in minimal dextrose medium supplemented with essential amino acids at 30°C, 200 rpm (OD600 0.5 to 2.0). RNA harvested at 24 h (day 1 of chronological lifespan, post-diauxic/stationary phase). Genes negatively regulated (1):
RPH1

Microarray analysis - WT vs TF Deletion (indirect evidence; Schroeder 2013, PMID 23747251). Strain DBY2006. Condition: 2h nt: Cultures grown in minimal dextrose medium supplemented with essential amino acids at 30°C, 200 rpm (OD600 0.5 to 2.0). RNA harvested at 2 h (exponential phase). Genes negatively regulated (1):
RPH1

Microarray analysis - WT vs TF Deletion (indirect evidence; Schroeder 2013, PMID 23747251). Strain DBY2006. Condition: 24h men: Cultures grown in minimal dextrose medium supplemented with essential amino acids at 30°C, 200 rpm. Cells treated with 50 µM menadione during exponential growth (OD600 0.5 to 2.0). RNA harvested at 24 h (day 1 of chronological lifespan, post-diauxic/stationary phase). Genes positively regulated (1):
YLR264C-A

RT-PCR - wt vs TF mutant (indirect evidence; Liang 2013, PMID 23985319). Strain S288c. Condition: YPD 30.C. Genes negatively regulated (7):
UGX2, AMS1, CTT1, GTT1, PHR1, UGA2, HSP26

lacZ - wt vs TF mutant (indirect evidence; Pascual 2013, PMID 24196957). Strain S288c. Condition: YEPD medium  or SC medium supp. with 2% glucose. Genes positively regulated (1):
PAH1

Microarray analysis - wt vs TF mutant (indirect evidence; Nordberg 2014, PMID 24999627). Strain S288c. Condition: Grown in YPD media; log phase cells harvested after 3h of growth. Genes negatively regulated (4):
MAL32, INO2, COS12, COS8

Microarray analysis - wt vs TF mutant (indirect evidence; Nordberg 2014, PMID 24999627). Strain S288c. Condition: Grown in YPD media; PDS phase cells harvested after 12h of growth. Genes negatively regulated (24):
ADH7, YDL241W, NRP1, SYO1, PRM7, ARP10, SPS1, PUG1, MSH4, YGL262W, AGA2, CAX4, ATF2, YHK8, SPO22, SET4, DAL80, OSW2, SUL2, SLZ1, YNR066C, YOL163W, YOL131W, GPM3

Microarray analysis - wt vs TF mutant (indirect evidence; Nordberg 2014, PMID 24999627). Strain S288c. Condition: Grown in YPD media; log phase cells harvested after 3h of growth. Genes positively regulated (3):
ECM10, OSI1, YLR030W

Microarray analysis - wt vs TF mutant (indirect evidence; Nordberg 2014, PMID 24999627). Strain S288c. Condition: Grown in YPD media; PDS phase cells harvested after 12h of growth. Genes positively regulated (8):
PGU1, AAD10, GTT2, SNO1, SNZ1, YNL034W, YOR032W-A, YAL016C-B

RT-PCR - wt vs TF mutant (indirect evidence; Cahyani 2015, PMID 25421713). Strain S288c. Condition: exponential. Genes negatively regulated (1):
RPA135

RT-PCR - wt vs TF mutant (indirect evidence; Bernard 2015, PMID 25660547). Strain S288c. Condition: YPD. Genes negatively regulated (7):
ATG14, ATG9, ATG1, ATG7, ATG32, ATG29, ATG8

RT-PCR - wt vs TF mutant (indirect evidence; Bernard 2015, PMID 26649943). Strain S288c. Condition: mid-log phase - YPD. Genes negatively regulated (3):
ATG7, ATG29, ATG8

RT-PCR - wt vs TF overexpression (indirect evidence; Eapen 2017, PMID 28154131). Strain JKM179. Condition: YPD + methyl-methane sulphonate (MMS). Genes negatively regulated (5):
ATG14, ATG9, ATG7, ATG29, ATG8

Western blot - wt vs TF mutant (indirect evidence; Eapen 2017, PMID 28154131). Strain JKM179. Condition: YPD + methyl-methane sulphonate (MMS). Genes positively regulated (1):
RPH1

Western blot - wt vs TF mutant (indirect evidence; Eapen 2017, PMID 28154131). Strain JKM179. Condition: YPD + methyl-methane sulphonate (MMS). Genes negatively regulated (1):
ATG8

RT-PCR - wt vs TF overexpression (indirect evidence; Li 2017, PMID 28334815). Strain BY4741. Condition: YPD + methyl-methane sulphonate (MMS). Genes negatively regulated (5):
DUN1, STP4, MAG1, RNR2, PHR1

RNA-seq - wt vs TF overexpression (indirect evidence; Shu 2020, PMID 32619236). Strain BY4741. Condition: YPD medium; exponential phase treated with 100 nM Rapamycin for 2 h. Genes positively regulated (21):
YDL247W-A, COS4, YPS5, YHR219W, PAU15, RNP1, YOR121C, HIS3, SRL4, HRA1, PAU7, SNR17A, SNR41, SNR43, SNR55, SNR57, SNR67, SNR70, RPR1, SCR1, SRG1

RNA-seq - wt vs TF overexpression (indirect evidence; Shu 2020, PMID 32619236). Strain BY4741. Condition: YPD medium; exponential phase. Genes negatively regulated (7):
YER039C-A, HOP2, FHN1, YLR108C, RPS28B, YHL015W-A, RDN5-1

RNA-seq - wt vs TF overexpression (indirect evidence; Shu 2020, PMID 32619236). Strain BY4741. Condition: YPD medium; exponential phase. Genes positively regulated (17):
YER188W, YGR039W, YMR193C-A, SNR82, SNR83, SNR11, NME1, SNR18, SNR31, SNR33, SNR44, SNR49, SNR55, SNR57, SNR63, SNR67, MIN7

RNA-seq - wt vs TF overexpression (indirect evidence; Shu 2020, PMID 32619236). Strain BY4741. Condition: YPD medium; exponential phase treated with 100 nM Rapamycin for 2 h. Genes negatively regulated (24):
RCK1, YGR269W, SRP40, NAT4, YMR193C-A, YPR002C-A, SNR83, SNR19, SNR190, SNR189, YOL155W-A, HXT12, SNR13, SNR191, LSR1, SNR3, SNR30, SNR34, SNR37, SNR42, SNR44, SNR54, SUF2, RDN5-1

Beta-gal - wt vs TF mutant (indirect evidence; PMID 40816512). Strain BY4743. Condition: YPD medium. Genes negatively regulated (1):
CMK2

Microarray analysis - WT vs TF Deletion (indirect evidence; Cipollina 2008, PMID 18174152). Strain SLY34. Condition: Grown in rich medium (YPD) at 30 °C to log phase. Transcription factor gene deletion. Genes negatively regulated (223):
VPS15, SIF2, PTC4, ATG14, ECM31, DER1, LDH1, YBR225W, ARC40, VVS1, ISW1, SDH8, PET18, ATG15, THI13, PTP1, NUS1, MRX19, UGX2, STF1, QRI1, MDH3, YDL057W, KNH1, RTK1,
ATG31, VPS54, DOA4, KIN1, KGD2, ARG82, COQ4, RMD5, DIN7, MSW1, UBX5, MRP1, BCS1, ARH1, SDH6, SNX41, UGO1, SNF1, LPP1, GRH1, RBA50, DLD3, HPA3, UBC8, HVG1,
PET117, PCL6, THO1, SHC1, AST2, AVT6, RSP5, ADK2, SNZ3, AGX1, FAB1, ATG18, IRC5, KGD4, RMR1, HUL5, FLC3, MIY3, ALG13, DPC29, NQM1, MDR1, CBP4, PET54, PHB2,
KEL2, YAP1802, RTT102, ETP1, NEM1, TDA3, INM1, YHR140W, ATG7, MDM31, ATG32, YIL089W, SEC6, YIL055C, BCY1, VID28, YIL014C-A, DOT5, NAS2, EGH1, IRC24, HYR1, GTT1, YPS6, PEX2,
TPK1, YJL163C, VPS35, GLG2, RBH2, RAV1, VPS55, YMR1, VPS70, DAN4, MST1, SDS22, KKQ8, YKL162C, MCR1, SDH1, MYO3, SEG2, RGT1, CAP1, OSH6, FPT1, DID2, SDH2, YLR030W,
YLR031W, RAD5, FRE8, LAM6, EMP46, COA4, DCS1, PEX30, YLR345W, ATG33, SSQ1, CRN1, ATG23, YLR456W, GTR1, NDI1, AIM33, AVO2, ABF2, YKU80, SPG4, MYO5, CVM1, ADD37, FSH2,
BCH1, COA6, ROY1, URA10, ABZ2, YME2, MGS1, YNL193W, RIA1, YGP1, RAS2, MSN1, PHM7, ATG19, SDH5, CRT10, HRD1, DDL1, CUE5, VHS3, GYP1, ARF3, AZF1, UBP2, IAH1,
VPS17, ATG40, AIM41, HUA2, MPD1, YPK9, SPS4, PMT3, MDL2, GYP5, TPK2, MIY2, SPC29, RNY1, DBP1, HOS3, ELC1, PMA2, MSF1, TMH18, HOB2, SUE1, YPR172W, ATG13, PEX22,
ACS1, AIM2, CYC3, SWC3, FUN14, TFC3, MRX3, ACH1, LAA2, UGA2, ZTA1, FMP23, YBR053C, SIP4, EXO70, YJL070C, YJL068C, MPM1, PEP8, YBR182C-A, CMC4, YOL155W-A, YBL039W-A

Microarray analysis - WT vs TF Deletion (indirect evidence; Cipollina 2008, PMID 18174152). Strain SLY34. Condition: Grown in rich medium (YPD) at 30 °C to log phase. Transcription factor gene deletion. Genes positively regulated (56):
MAL32, SUR2, PCM1, ANP1, ECM10, RPH1, RAD3, TOG1, DDI3, RGD2, STE2, HFM1, VRG4, GPI10, CKB1, ERG4, RTS3, SLT2, SIM1, HOP1, CCT3, FRE2, SPE1, LAC1, HSU1,
FRE6, AFB1, NFG1, YPS1, ANY1, ARA2, FET3, LAF1, NDE1, SCW10, UPA2, YIF1, NRK1, YIP3, BIO3, FRE4, ENB1, SPE2, GAS5, WHI2, ATX2, NPT1, GCD1, YOR385W, HUT1,
SUR1, ECM23, OPY2, KRE6, GCV3, ARP4

Microarray analysis - WT vs TF Deletion (indirect evidence; Reimand 2010, PMID 20385592). Strain BY4741; S288C; R1158. Condition: Standard YPD conditions Dataset ewxtracted from The Longhorn Array Database (LAD). Transcription factor gene deletion. Genes negatively regulated (215):
PHO5, VID24, ATG42, MBA1, PCH2, LDH1, FTH1, VVS1, FYV5, KTA1, ATG22, MXR2, STF1, SNA4, GPM2, PST2, MRX14, MRPL1, YDR154C, SDH4, PHM6, PIB1, HXT6, HXT3, MRP1,
MFA1, MRPL28, SNA2, RML2, UBC8, MIG3, ERG28, HMF1, PET117, GPP2, AVT6, MAG1, SNZ3, ALG13, AGA2, UGA1, DPC29, COX18, YGR064W, PCP1, SHY1, FHN1, PHB1, ECL1, GPC1,
PHB2, NAS6, LSC2, MRP4, QCR10, YSC84, MAS2, CPR2, APE4, SPL2, YHR140W, MRPL6, ATG7, PHO12, FLX1, PFK26, AIM19, MAM33, DFG10, PKP1, IRC24, HYR1, ATP12, TIM17, VPS55,
VPS25, THI11, ACP1, YKL169C, APE1, CYT2, YNK1, YKL066W, TOA2, PAM17, ECM4, SDH2, RIX7, COX17, FRE8, EMP46, TML25, TIS11, YLR140W, SPE4, ASP3-1, YLR156W, ASP3-2, ASP3-3, YLR159W,
ASP3-4, YLR161W, TAG1, IDP2, TFS1, MSS51, COA4, ARV1, SYM1, COQ11, YLR297W, ECM38, ACO1, IMH1, PEX30, YLR326W, CIS1, ATG33, CTR3, YLR416C, YLR456W, COX14, GTR1, COQ5, AIM33,
MRPL39, MSS1, RCH1, YET2, TVP18, ADH3, REC114, LDO16, AIM36, DDR48, YMR181C, RGM1, ICY1, URA10, YMR315W, SNZ2, THI12, PFA3, MRPS18, BXI1, MRPL17, PEX17, NNR1, YNL184C, YGP1,
PGA2, YNL115C, AQR1, IDH1, KTR5, TIM23, ALG12, SOL1, YNR066C, YNR071C, CSS3, YOL150C, PEX11, YGK3, YOL118C, RRI2, ATG34, DSC2, SDH5, RRT8, LDS2, AIM41, MCP1, RDL1, YOR292C,
TIM18, YOR302W, MCH5, YOR333C, MRS2, FIT3, RBD2, GRE1, PGC1, RTC6, COX10, DAP1, PEP4, PPT2, POC4, ODC1, COX11, RNY1, GRX5, LEE1, MRPS16, AIM45, MRX21, ERV2, IRC16,
MSF1, ISA2, MEP3, YPR172W, AIM2, CYC3, SNC1, FUN14, PHO11, UGA2, YBR053C, PRY1, YJL068C, YJL067W, MPM1

Microarray analysis - WT vs TF Deletion (indirect evidence; Reimand 2010, PMID 20385592). Strain BY4741; S288C; R1158. Condition: Standard YPD conditions Dataset ewxtracted from The Longhorn Array Database (LAD). Transcription factor gene deletion. Genes positively regulated (159):
FES1, OPY1, TYR1, GPX2, ISW1, YPT10, APM3, SSB1, GCS1, CCT4, BDF2, NAT1, APC4, TAF12, UME6, YDR209C, GCD6, UPC2, YDR222W, RNH202, SRP101, SWA2, SMB1, ARB1, GUS1,
ADE57, PEX14, TAF6, ARC1, AFT1, LEU1, MCY1, KSS1, SPT6, BTN2, ZPR1, APL6, YTA7, ORC6, YCK1, ARO9, CRP1, RPN10, SET5, UBP7, CCT2, AXL2, KTR7, PRI1, DSN1,
DAL81, ACO2, ILV3, DBR1, RMA1, OAC1, LHS1, NUP100, PHD1, MET14, VPS1, DPS1, NFG1, MLO50, FRS1, ARP6, ICT1, CFT2, TOS4, NCW2, NMT1, MAP1, RCK2, MCM5, MAG2,
FPR4, ERO1, HXT2, SOK2, ARP9, ILV2, EAR1, HSC82, GYL1, GAS3, ERG8, TAF7, TAF9, FAA4, GAS1, YMR317W, YMR321C, RFC3, SEC21, BSC4, CHS1, DUG3, YNL120C, MKS1, YDJ1,
CRZ1, SIS1, VPS27, DBP6, MCH4, WSC3, NDJ1, WRS1, MDM20, PET127, BUB3, STI1, HIR2, WHI2, MCA1, BFR1, NPT1, RFC1, YOR218C, RCN2, SEC63, TRE2, GCD1, TPO4, YPK9,
FAA1, FRT1, MYO2, MIP1, SCP1, ATF1, SAM3, APM1, YPL245W, HSP82, TRE1, MEX67, CDC60, AIM44, TFB2, GLR1, ELP3, GCR1, RGL1, ALD6, SVL3, SWI1, SUT2, SPE3, KRE6,
BET2, PTA1, PMT2, NUP60, SEN34, BNA4, YBL065W, NCL1, LYS21

Microarray analysis - wt vs TF mutant (indirect evidence; Liang 2013, PMID 23985319). Strain S288c. Condition: YPD 30.C. Genes positively regulated (49):
SEO1, YAL065C, SMP1, PCA1, MAL31, MAL32, CHA1, DFP3, SOR2, GCV1, YDR124W, ADR1, PHO92, SIT1, ECM10, DDI3, RCK1, YGL081W, RTA1, YGR226C, ECM34, YHL008C, SAE3, CSS1, SPO22,
HOP1, YJL107C, PXA2, FAT3, PIR3, KTR2, HSU1, SED5, CDA2, FET3, SNO1, GCV2, ERR3, YNL034W, PDR18, ENB1, HPF1, BAG7, YOR365C, CSM4, PRM3, YPL088W, OPT2, YAR068W

Microarray analysis - wt vs TF mutant (indirect evidence; Liang 2013, PMID 23985319). Strain S288c. Condition: YPD 30.C. Genes negatively regulated (150):
YBR090C, ATG14, AGP2, DER1, LDH1, SDS24, VVS1, HAB1, THI13, PTP1, FMP45, YDL218W, YDL199C, NUS1, MRX19, YDL159W-A, STF1, NDE2, MRX9, GPM2, DOA4, FMP16, TMN2, KIN1, RMD5,
IPK1, GGA1, SDH6, ADA2, LPP1, IRC4, UBC8, HVG1, YER039C-A, PET117, SHC1, ADK2, YFL051C, YFL040W, MIL1, AGX1, YPS5, YGL258W-A, RMR1, VID30, ALG13, HOP2, NQM1, FMP48, MCO32,
GID10, XKS1, PET54, SPG1, KEL2, RAD2, WSC4, ETP1, NEM1, PPE1, APE4, YHR140W, ATG7, YIL089W, YIL055C, PRM2, HYR1, TPK1, YJL163C, GLG2, AIM23, BNA2, YJR115W, MST1, NNR2,
SEG2, OSH6, FPT1, ECM4, RNP1, YLR030W, YLR031W, FRE8, EMP46, YLR108C, SHH4, COA4, BOP2, COQ11, PEX30, ATG33, FBP1, ATG17, ATG23, NGK1, YLR456W, GTR1, YET2, AVO2, SPG4,
ATG16, CVM1, PAI3, FSH2, ADG3, URA10, YNL194C, MLS1, YPT53, PBI2, YNL011C, ATG34, MAM3, IAH1, ATG40, GSP2, SPS4, YPL277C, GYP5, GRE1, TPK2, UIP4, RNY1, VPS28, ATH1,
MSF1, TMH18, SUE1, YPR172W, PEX22, SNC1, FUN14, SCS22, GAL7, SCO2, FMP23, YBR053C, SIP4, YJL070C, SDH9, YBR182C-A, YCL012C, DPI8, YML100W-A, YNL277W-A, YOL155W-A, YOL038C-A, YOR381W-A, YGR174W-A, PLS1

RNA-seq analysis - WT vs TF Deletion (indirect evidence; Shu 2020, PMID 32619236). Strain BY4741. Condition: Ethanol medium - Overexpression media lacked leucine to ensure plasmid selection. The cultures grown for 70 h in ethanol medium were diluted twice with a fresh medium to ensure continuous growth. Genes negatively regulated (1260):
YAL065C, TIM12, PHO3, PHO5, PBY1, MUD1, CBP6, GRS1, MRPL36, ATG14, AGP2, HSL7, BMT2, MAK5, SUP45, MRPS9, RPB5, CNS1, AMN1, ECM31, FZO1, DTR1, RPS6B, YPC1, MBA1,
PCH2, RPS9B, YBR190W, RPL21A, MSI1, TAF5, BEM1, DUR12, SDS24, AAG1, ENP1, MRPS5, POP4, REI1, SLM6, MRPL37, BIT2, EFM2, MAL31, KRR1, SPB1, YCL042W, GLK1, GID7, ATG22,
SRO9, GFD2, YCL001W-B, MRPL32, RBP95, FEN2, RPS14A, ELO2, PHO87, IMG1, BUD23, CTR86, PWP2, RSA4, SOL2, TUP1, YCR087W, YCR087C-A, SSB1, YDL228C, HO, NOP6, NHP2, MRPL11, TRM8,
RPL35A, MRX19, PCL9, AIR2, DLD1, NRP1, SAS10, YDL152W, BUD30, RPC53, NOP14, SCM3, RPP1B, YDL129W, VCX1, YDL124W, SNA4, TRM3, TMA17, YDL086W, RPS16B, RPL13A, RPP1A, MRK1, RPL31A,
SYO1, YDL062W, RPS29B, TSR1, LHP1, MTF2, PRP11, SIR2, YDL041W, NAT1, PRM7, BSC1, PUS9, SLM3, DBP10, GPM2, NOP1, MAF1, GAL3, RPL4B, DAS2, FAL1, RPS11A, MIX14, MRH1,
EHD3, ENA2, ENA1, RSM10, BAP3, HEM12, DET1, MAK21, YDR061W, RPS13, TPS2, SHU2, PET100, RRP8, RRP1, RLI1, ARX1, FOB1, MRPL1, VBA4, TRM1, DPB4, FIN1, MRX16, SAN1,
MKC7, ENT5, ACL4, SEC1, TRM82, STB3, SUP35, RSM24, ATC1, MSS116, CBS2, PCF11, RTN1, MRPL7, SNU56, PEX5, YDR248C, BTT1, YDR262W, MSW1, CCC2, MTH1, MHR1, BFR2, PFU1,
SSF2, OMS1, HIM1, ASP1, MRPL35, UTP4, MRX8, MRPS28, FCF1, YDR340W, HXT7, HXT6, HXT3, MRP1, YPQ2, BCP1, TFC6, ESF1, BCS1, RPP2B, ATO3, EFT2, UTP5, HPT1, MRP20,
RRP17, YDR413C, YDR415C, YDR417C, RPL12B, BNA7, TIF35, CYM1, YDR444W, RPS17B, UTP6, RPS18A, TFB3, MRPL28, RMT2, UGO1, RPL27B, YDR476C, SNF1, SNM1, PKH1, MZM1, RSM28, PUF6, RPL37B,
GMC1, GNP1, YDR509W, SDH7, YDR514C, YDR526C, RBA50, FDC1, YDR541C, SIT1, CAN1, POL5, RPL12A, MAK10, RML2, TCA17, GDA1, GTT3, UBC8, NOP16, NUG1, AFG3, GCD11, CHO1, GAL83,
MIG3, SMB1, YER034W, PHM8, KRE29, YEN1, SAH1, TPA1, PIC2, RPL34A, VHR2, RPS24A, UTP7, AIM10, AIM11, PRS2, AST2, RPS8B, GLE2, KAP123, SPR6, RPL23B, DSE1, NSA2, LCP5,
RPS26B, YER137C, FTR1, SPI1, PET122, OXA1, CHD1, PAB1, ADK2, RAD3, FMP10, RPO41, RPL22B, BUD27, FRS2, GAT1, BLM10, SPB4, LOC1, YFH7, GCN20, IGD1, YFR018C, CDC14, RPL2A,
RPL29, RSC8, IRC5, HXK1, RAI1, MTO1, YGL235W, ADE57, MIG2, SIP2, MCM6, RPS26A, ROK1, SUA5, SUT1, RPL9A, MRF1, RPL1B, RSM23, RPS2, PRP43, COQ8, CDC20, NSA1, RMD9,
RPL28, YGL102C, LSG1, YGL088W, SCY1, DBP3, HNM1, RPL7A, YGL069C, MNP1, MRH4, PUS2, SDS23, TYW3, HEM2, AGA2, RPL24A, RPL30, CGR1, SCW11, PMA1, EAT1, DPC29, POP6, RPL26B,
BUD9, RME1, YGR045C, FMP48, MCO32, YGR054W, PEF1, COX18, UPF3, MRPL25, SLX9, TOM20, GCD2, MRP13, UTP22, RRP46, TPC1, NOP7, SHY1, PPT1, UTP8, SYF2, PHB1, ENP2, NAT2,
RPL24B, GPC1, CCM1, CYS4, PTI1, NSR1, YGR160W, TIF4631, MRPS35, PUS6, MSM1, RBG2, CBP4, ATF2, RNR4, HGH1, XKS1, ELP2, YGR210C, RPS0A, CRM1, MRPL9, DIE2, SMI1, PHO81,
YHB1, KEL2, PEX21, SDA1, SOL4, ENO1, GND2, YGR259C, TNA1, MES1, YGR266W, EFG1, SCW4, PXR1, ZUO1, ARN1, EFM1, CBP2, RPL8A, WSC4, SNF6, RPS20, YLF2, OTU2, YHL012W,
STE20, YHL005C, MRP4, TCD1, GPA1, TIM10, RPL27A, DIA4, YSC84, RPS27B, NEL1, PUT2, RRF1, MSC7, BCD1, CIC1, RSC30, FYV4, SSZ1, RRP3, SSF1, HTD2, RRP4, TRM5, ERG7,
LRP1, IPI1, RPF1, GAR1, YNG2, HXT4, HXT1, HXT5, UBA4, APE4, COX23, FUR1, SPL2, YHR140W, RPL42B, DSE2, MRPL6, IMP3, PEX28, TDA11, DBP8, NMD3, ATG7, FMO1, UTP9,
RIX1, AIM18, SMN1, RPS4B, YHR210C, PHO12, CSS1, COA1, RPL40A, RPL16A, RRT14, HPM1, SEC24, SHQ1, DPH1, FMC1, BMT5, RSM25, UTP25, ICE2, SDS3, MAM33, RPS24B, SEC6, EFM4,
YIL055C, RPL34B, MET30, NOT3, PRM2, BCY1, FAF1, RPL2B, BAR1, FAA3, EGH1, MRS1, YVH1, DAL1, DCG1, MGA2, OPT1, PRP21, PHO90, RPS22A, ATP12, RPL17B, ASG7, YJL163C, RPA34,
SFH5, TIF2, RPS21B, AIM23, GCD14, ALB1, NCA3, MDV1, GZF3, UTP10, PAM16, GSH1, MRPL49, RNR2, TPH3, VTC4, RPC17, NOP9, CTK2, MPP10, MRX12, SAG1, MDE1, PET191, URB2,
SSC1, ANB1, HIT1, LIA1, YJR071W, NPA3, BNA2, YJR084W, BUD4, RPL43B, RSM26, RSM7, YJR114W, YJR115W, JHD2, IBA57, RPS5, EFM3, NMD5, RPS4A, HMS2, DAN4, URA1, STE6, EAP1,
MIA40, MST1, DPH2, PRS1, RPL17A, STE3, YKL177W, EBP2, MRPL38, YKL169C, KKQ8, MRP49, PIR1, LTV1, MRPL31, CMC1, SHE2, RRN3, SSH4, PRR1, HAP4, SEG2, UTP11, CYT2, YKL083W,
RRP14, TEF4, DHR2, TMA19, TCD2, MAK11, URB1, MRT4, RPL14A, AUR1, MRP17, PAP1, MRPL13, DBP7, YKR033C, DAL80, YKR041W, UTH1, TRM2, TIF1, UTP30, LAS1, PAM17, YKR075C, TRZ1,
RPF2, MRPL20, TGL4, RPL40B, GEX2, AYT1, YLL054C, RPL8B, PRP19, RIX7, FRA1, ISA1, COX19, PUF3, SOF1, COX17, DRS1, NOC3, CMS1, PAM18, RLP24, TEN1, BRE2, MEU1, POM34,
RPL15A, YLR030W, PDC1, RPS0B, MLO50, FCF2, MNL2, FRS1, RPL22A, BUD28, BMT6, FYV7, MEF1, LAM6, RFU1, BUD20, RPL10, YLR076C, FMP25, SIC1, SRL2, EMP70, GEP5, REA1, YLR124W,
DIP2, ZRT2, TIS11, SLS1, DPH6, SPE4, YLR149C-A, STM1, ACS2, ASP3-4, YLR161W, YLR162W, MAS1, RPS31, CBF5, SAM1, EMG1, PWP1, NOP56, YLR198C, MSS51, HMX1, FRE1, CDC123, COA4,
RSA3, UTP13, BNA5, YLR232W, GPN3, MAP1, YEF3, CQD2, NDL1, YLR255C, HAP1, GSY2, HSP60, DBP9, YSH1, CTS1, GUF1, UBC12, ATG39, MRPL15, NKP2, EST2, SFH1, CWC24, RPL38,
SGD1, YLR339C, RPP0, RPL26A, YLR363W-A, RPS22B, STP3, IKI3, AFG2, YLR400W, DUS3, RPL31B, UTP21, INA1, CDC73, YLR419W, ATG23, TSR2, MRPL4, RPS1A, NGK1, RPL6B, FPR4, GTR1, COQ5,
YML108W, TSL1, UTP14, ALO1, YML082W, DUS1, FPR3, RPL6A, ORC1, RPS1B, IMD4, AIM32, RRN11, AMD1, RPS18B, NSE5, APT1, TRM9, SPT5, MRPL39, YML003W, MIX17, HXT2, CLU1, BUD22,
SOK2, MRPL3, HOF1, CCS1, YET2, MCM1, ERB1, FAR3, BUB2, FET3, AVO2, ISF1, UTP15, PGM2, YKU80, ASC1, STO1, ECM16, RRB1, REC114, ERG29, RPL13B, RPS16A, TIF34, LDO45,
AIM36, MME1, RGM1, MRPS17, MRPL24, YMR206W, MGL2, DML1, GAS3, GUA1, FMP42, TAF7, MTF1, RRP5, RNT1, RPL20A, ZRC1, FAA4, GAD1, GTO3, YMR253C, ROY1, TRM732, PPA2, TMA23,
RCE1, FCP1, NGL2, ABZ2, HAS1, YMR290W-A, HER2, ATM1, PSE1, NIP1, UPA2, ELP6, PEX6, EGT2, PFS2, ATP11, KRI1, RPS19B, RPL18B, PUS4, MRPL10, FOL1, GIS2, MRPL17, RPA49,
VPS75, CWC25, ZWF1, NAR1, YTP1, YNL234W, CSL4, YNL226W, SSU72, PPN2, RAP1, PEX17, SSB2, RIO2, YNL203C, SPS19, UBP10, MRPL19, YNL184C, IPI3, RPS3, NOP13, YNL174W, MDG1, IBD2,
RIA1, YNL162W-A, RPL42A, YGP1, RPC31, ALF1, AAH1, NAM9, KRE33, NAF1, MRP35, TOM70, YNL120C, NCS2, DBP2, NOP15, RAS2, RPS7B, YNL092W, NIS1, IMP4, RPL16B, FKH2, RPL9B, SUN4,
GCD10, NOP2, SNI445, ALG11, YNL046W, IDH1, YNL034W, EFM6, FAP1, RCM1, HDA1, HEF3, YNL011C, MRP7, RLP7, DOM34, RPC34, ATG3, URK1, YNR014W, SMM1, TIM23, ARE2, MRPL50, MPP6,
YNR025C, SEC12, ZNG1, ABZ1, DBP6, MRX15, NOG2, ESF2, DSE4, HPF1, ZPS1, NOP8, RRP40, MED7, YOL131W, RPL25, TRM13, TRM11, RPS19A, RPL18A, PAP2, SHR5, IZH4, COQ3, TRM10,
ADH1, REX4, YOL079W, BRX1, RIB2, INP54, PRS5, MAM3, GPD2, GAL11, YOL050C, NOP12, RPS15, RPP2A, MSE1, TSR4, DIS3, RCL1, TOP1, RRP6, UTP23, TSR3, YOR008C-A, YOR019W, SFM1,
YOR041C, DBP5, RAT1, ETT1, NOB1, YOR062C, RPL3, BUD21, LPX1, TMA46, RKI1, RPS7A, RPO31, RIO1, EFT1, IRC14, IDH2, PNO1, YOR146W, ATG40, SLP1, PET123, MTR10, GLN4, YOR169C,
DCS2, ALE1, MPC54, TUF1, GEP3, NOC2, STE4, RFC1, WTM1, MGE1, PUS7, TMA16, YOR263C, DSE3, FSF1, YTM1, YOR283W, RRP36, RPS10A, RRS1, UAF30, ISW2, SLY41, SNU66, YOR309C,
NOP58, RPL20B, SPS4, YOR314W, SFG1, COT1, YOR318C, HSH49, YOR338W, RPA43, RPA190, YOR342C, MSC6, CIR2, HAP5, PRT1, RPS12, MRS6, NDD1, ALD4, FIT2, FIT3, YOR389W, DIM1, KEL3,
RPL36B, YPL247C, SRP68, RVB2, YPL229W, NEW1, RPL1A, BMS1, CBP3, NIP7, SRP72, TYW1, PGC1, TPK2, YIG1, RPL7B, YPL197C, RSA1, RTT10, YPL182C, PPQ1, MRPL40, BEM4, CDC60, PET20,
AIM44, TGS1, PRP46, PPT2, NOP53, RPL33A, YPL142C, UME1, ISU1, COX11, RPL5, NAN1, DBP1, MSD1, ELP4, MGR2, NOG1, RPS6A, ELP3, RPS9A, RPL21B, UBP16, YPL068C, VPS28, CWC27,
TIM50, ALD6, CAM1, YPL044C, NOP4, ISM1, SUV3, VTC3, IRC15, MRPS16, RRP12, LSP1, REC8, RPA135, MRX21, YPR015C, TIF6, AGC1, CCL1, TIP41, TIF5, RPL43A, YPR044C, MSF1, TAH18,
ROX1, HOS1, RPL11A, ISR1, RPC40, MRD1, YPR123C, CTR1, YLH47, YPR127W, RPS23B, YPR136C, RRP9, TAZ1, YPR142C, RRP15, NOC4, SUE1, TPO3, GPH1, SGV1, TIF3, GDB1, AQY1, OPT2,
ARR3, GDH3, BDH2, ECM1, PEX22, ACS1, OAF1, PTA1, CLN3, CYC3, FUN12, MAK16, CCR4, KIN3, YAT1, SWH1, PHO11, MIX23, RPL32, MRP21, RPL23A, ALG3, NUP170, RPS8A, KTI11,
AST1, TOD6, ECM13, FUI1, URA7, MRPL16, YBL028C, RPL19B, NCL1, FUS3, FMT1, HIR1, PDR3, UTP20, NTH2, COQ1, YBR012C, KAP104, SCO2, RKM3, RPL4A, CHS2, FIG1, QDR3, TCM62,
RPS11B, REG2, YBR051W, YRO2, PRP6, TRM7, TIP1, TAT1, HSP26, RPG1, TEC1, MIS1, RPL19A, EXO70, SCP160, PRY1, PRY3, UTP18, MPM1, MRPL8, COA3, TDH1, MTR4, UBX6, AIM22,
GYP6, LOH1, HCA4, YER053C-A, LSO2, YIL046W-A, TAR1, YLR154C-H, YLR154C-G, RRT15, YLR285C-A, YNL042W-B, YBR196C-B, ADF1, YLR157W-D, YCL048W-A, YDL022C-A, YAL059C-A, YBL039C-A, YBR121C-A, YCR047W-A, YEL053W-A, YER137W-A, YER165C-A, YFL021C-A,
YGL123C-A, YHR069C-A, YIR020C-B, YKR075W-A, YLL044W, YLR286W-A, YMR141W-A, YPL250W-A, YPL135C-A, YPR160C-A

RNA-seq analysis - WT vs TF Deletion (indirect evidence; Shu 2020, PMID 32619236). Strain BY4741. Condition: Grown in YPD to OD600 of 0.8 at 30 ºC. Treated with rapamycin for 2h (100 nM). Transcription factor gene deletion. Genes negatively regulated (1260):
YAL065C, TIM12, PHO3, PHO5, PBY1, MUD1, CBP6, GRS1, MRPL36, ATG14, AGP2, HSL7, BMT2, MAK5, SUP45, MRPS9, RPB5, CNS1, AMN1, ECM31, FZO1, DTR1, RPS6B, YPC1, MBA1,
PCH2, RPS9B, YBR190W, RPL21A, MSI1, TAF5, BEM1, DUR12, SDS24, AAG1, ENP1, MRPS5, POP4, REI1, SLM6, MRPL37, BIT2, EFM2, MAL31, KRR1, SPB1, YCL042W, GLK1, GID7, ATG22,
SRO9, GFD2, YCL001W-B, MRPL32, RBP95, FEN2, RPS14A, ELO2, PHO87, IMG1, BUD23, CTR86, PWP2, RSA4, SOL2, TUP1, YCR087W, YCR087C-A, SSB1, YDL228C, HO, NOP6, NHP2, MRPL11, TRM8,
RPL35A, MRX19, PCL9, AIR2, DLD1, NRP1, SAS10, YDL152W, BUD30, RPC53, NOP14, SCM3, RPP1B, YDL129W, VCX1, YDL124W, SNA4, TRM3, TMA17, YDL086W, RPS16B, RPL13A, RPP1A, MRK1, RPL31A,
SYO1, YDL062W, RPS29B, TSR1, LHP1, MTF2, PRP11, SIR2, YDL041W, NAT1, PRM7, BSC1, PUS9, SLM3, DBP10, GPM2, NOP1, MAF1, GAL3, RPL4B, DAS2, FAL1, RPS11A, MIX14, MRH1,
EHD3, ENA2, ENA1, RSM10, BAP3, HEM12, DET1, MAK21, YDR061W, RPS13, TPS2, SHU2, PET100, RRP8, RRP1, RLI1, ARX1, FOB1, MRPL1, VBA4, TRM1, DPB4, FIN1, MRX16, SAN1,
MKC7, ENT5, ACL4, SEC1, TRM82, STB3, SUP35, RSM24, ATC1, MSS116, CBS2, PCF11, RTN1, MRPL7, SNU56, PEX5, YDR248C, BTT1, YDR262W, MSW1, CCC2, MTH1, MHR1, BFR2, PFU1,
SSF2, OMS1, HIM1, ASP1, MRPL35, UTP4, MRX8, MRPS28, FCF1, YDR340W, HXT7, HXT6, HXT3, MRP1, YPQ2, BCP1, TFC6, ESF1, BCS1, RPP2B, ATO3, EFT2, UTP5, HPT1, MRP20,
RRP17, YDR413C, YDR415C, YDR417C, RPL12B, BNA7, TIF35, CYM1, YDR444W, RPS17B, UTP6, RPS18A, TFB3, MRPL28, RMT2, UGO1, RPL27B, YDR476C, SNF1, SNM1, PKH1, MZM1, RSM28, PUF6, RPL37B,
GMC1, GNP1, YDR509W, SDH7, YDR514C, YDR526C, RBA50, FDC1, YDR541C, SIT1, CAN1, POL5, RPL12A, MAK10, RML2, TCA17, GDA1, GTT3, UBC8, NOP16, NUG1, AFG3, GCD11, CHO1, GAL83,
MIG3, SMB1, YER034W, PHM8, KRE29, YEN1, SAH1, TPA1, PIC2, RPL34A, VHR2, RPS24A, UTP7, AIM10, AIM11, PRS2, AST2, RPS8B, GLE2, KAP123, SPR6, RPL23B, DSE1, NSA2, LCP5,
RPS26B, YER137C, FTR1, SPI1, PET122, OXA1, CHD1, PAB1, ADK2, RAD3, FMP10, RPO41, RPL22B, BUD27, FRS2, GAT1, BLM10, SPB4, LOC1, YFH7, GCN20, IGD1, YFR018C, CDC14, RPL2A,
RPL29, RSC8, IRC5, HXK1, RAI1, MTO1, YGL235W, ADE57, MIG2, SIP2, MCM6, RPS26A, ROK1, SUA5, SUT1, RPL9A, MRF1, RPL1B, RSM23, RPS2, PRP43, COQ8, CDC20, NSA1, RMD9,
RPL28, YGL102C, LSG1, YGL088W, SCY1, DBP3, HNM1, RPL7A, YGL069C, MNP1, MRH4, PUS2, SDS23, TYW3, HEM2, AGA2, RPL24A, RPL30, CGR1, SCW11, PMA1, EAT1, DPC29, POP6, RPL26B,
BUD9, RME1, YGR045C, FMP48, MCO32, YGR054W, PEF1, COX18, UPF3, MRPL25, SLX9, TOM20, GCD2, MRP13, UTP22, RRP46, TPC1, NOP7, SHY1, PPT1, UTP8, SYF2, PHB1, ENP2, NAT2,
RPL24B, GPC1, CCM1, CYS4, PTI1, NSR1, YGR160W, TIF4631, MRPS35, PUS6, MSM1, RBG2, CBP4, ATF2, RNR4, HGH1, XKS1, ELP2, YGR210C, RPS0A, CRM1, MRPL9, DIE2, SMI1, PHO81,
YHB1, KEL2, PEX21, SDA1, SOL4, ENO1, GND2, YGR259C, TNA1, MES1, YGR266W, EFG1, SCW4, PXR1, ZUO1, ARN1, EFM1, CBP2, RPL8A, WSC4, SNF6, RPS20, YLF2, OTU2, YHL012W,
STE20, YHL005C, MRP4, TCD1, GPA1, TIM10, RPL27A, DIA4, YSC84, RPS27B, NEL1, PUT2, RRF1, MSC7, BCD1, CIC1, RSC30, FYV4, SSZ1, RRP3, SSF1, HTD2, RRP4, TRM5, ERG7,
LRP1, IPI1, RPF1, GAR1, YNG2, HXT4, HXT1, HXT5, UBA4, APE4, COX23, FUR1, SPL2, YHR140W, RPL42B, DSE2, MRPL6, IMP3, PEX28, TDA11, DBP8, NMD3, ATG7, FMO1, UTP9,
RIX1, AIM18, SMN1, RPS4B, YHR210C, PHO12, CSS1, COA1, RPL40A, RPL16A, RRT14, HPM1, SEC24, SHQ1, DPH1, FMC1, BMT5, RSM25, UTP25, ICE2, SDS3, MAM33, RPS24B, SEC6, EFM4,
YIL055C, RPL34B, MET30, NOT3, PRM2, BCY1, FAF1, RPL2B, BAR1, FAA3, EGH1, MRS1, YVH1, DAL1, DCG1, MGA2, OPT1, PRP21, PHO90, RPS22A, ATP12, RPL17B, ASG7, YJL163C, RPA34,
SFH5, TIF2, RPS21B, AIM23, GCD14, ALB1, NCA3, MDV1, GZF3, UTP10, PAM16, GSH1, MRPL49, RNR2, TPH3, VTC4, RPC17, NOP9, CTK2, MPP10, MRX12, SAG1, MDE1, PET191, URB2,
SSC1, ANB1, HIT1, LIA1, YJR071W, NPA3, BNA2, YJR084W, BUD4, RPL43B, RSM26, RSM7, YJR114W, YJR115W, JHD2, IBA57, RPS5, EFM3, NMD5, RPS4A, HMS2, DAN4, URA1, STE6, EAP1,
MIA40, MST1, DPH2, PRS1, RPL17A, STE3, YKL177W, EBP2, MRPL38, YKL169C, KKQ8, MRP49, PIR1, LTV1, MRPL31, CMC1, SHE2, RRN3, SSH4, PRR1, HAP4, SEG2, UTP11, CYT2, YKL083W,
RRP14, TEF4, DHR2, TMA19, TCD2, MAK11, URB1, MRT4, RPL14A, AUR1, MRP17, PAP1, MRPL13, DBP7, YKR033C, DAL80, YKR041W, UTH1, TRM2, TIF1, UTP30, LAS1, PAM17, YKR075C, TRZ1,
RPF2, MRPL20, TGL4, RPL40B, GEX2, AYT1, YLL054C, RPL8B, PRP19, RIX7, FRA1, ISA1, COX19, PUF3, SOF1, COX17, DRS1, NOC3, CMS1, PAM18, RLP24, TEN1, BRE2, MEU1, POM34,
RPL15A, YLR030W, PDC1, RPS0B, MLO50, FCF2, MNL2, FRS1, RPL22A, BUD28, BMT6, FYV7, MEF1, LAM6, RFU1, BUD20, RPL10, YLR076C, FMP25, SIC1, SRL2, EMP70, GEP5, REA1, YLR124W,
DIP2, ZRT2, TIS11, SLS1, DPH6, SPE4, YLR149C-A, STM1, ACS2, ASP3-4, YLR161W, YLR162W, MAS1, RPS31, CBF5, SAM1, EMG1, PWP1, NOP56, YLR198C, MSS51, HMX1, FRE1, CDC123, COA4,
RSA3, UTP13, BNA5, YLR232W, GPN3, MAP1, YEF3, CQD2, NDL1, YLR255C, HAP1, GSY2, HSP60, DBP9, YSH1, CTS1, GUF1, UBC12, ATG39, MRPL15, NKP2, EST2, SFH1, CWC24, RPL38,
SGD1, YLR339C, RPP0, RPL26A, YLR363W-A, RPS22B, STP3, IKI3, AFG2, YLR400W, DUS3, RPL31B, UTP21, INA1, CDC73, YLR419W, ATG23, TSR2, MRPL4, RPS1A, NGK1, RPL6B, FPR4, GTR1, COQ5,
YML108W, TSL1, UTP14, ALO1, YML082W, DUS1, FPR3, RPL6A, ORC1, RPS1B, IMD4, AIM32, RRN11, AMD1, RPS18B, NSE5, APT1, TRM9, SPT5, MRPL39, YML003W, MIX17, HXT2, CLU1, BUD22,
SOK2, MRPL3, HOF1, CCS1, YET2, MCM1, ERB1, FAR3, BUB2, FET3, AVO2, ISF1, UTP15, PGM2, YKU80, ASC1, STO1, ECM16, RRB1, REC114, ERG29, RPL13B, RPS16A, TIF34, LDO45,
AIM36, MME1, RGM1, MRPS17, MRPL24, YMR206W, MGL2, DML1, GAS3, GUA1, FMP42, TAF7, MTF1, RRP5, RNT1, RPL20A, ZRC1, FAA4, GAD1, GTO3, YMR253C, ROY1, TRM732, PPA2, TMA23,
RCE1, FCP1, NGL2, ABZ2, HAS1, YMR290W-A, HER2, ATM1, PSE1, NIP1, UPA2, ELP6, PEX6, EGT2, PFS2, ATP11, KRI1, RPS19B, RPL18B, PUS4, MRPL10, FOL1, GIS2, MRPL17, RPA49,
VPS75, CWC25, ZWF1, NAR1, YTP1, YNL234W, CSL4, YNL226W, SSU72, PPN2, RAP1, PEX17, SSB2, RIO2, YNL203C, SPS19, UBP10, MRPL19, YNL184C, IPI3, RPS3, NOP13, YNL174W, MDG1, IBD2,
RIA1, YNL162W-A, RPL42A, YGP1, RPC31, ALF1, AAH1, NAM9, KRE33, NAF1, MRP35, TOM70, YNL120C, NCS2, DBP2, NOP15, RAS2, RPS7B, YNL092W, NIS1, IMP4, RPL16B, FKH2, RPL9B, SUN4,
GCD10, NOP2, SNI445, ALG11, YNL046W, IDH1, YNL034W, EFM6, FAP1, RCM1, HDA1, HEF3, YNL011C, MRP7, RLP7, DOM34, RPC34, ATG3, URK1, YNR014W, SMM1, TIM23, ARE2, MRPL50, MPP6,
YNR025C, SEC12, ZNG1, ABZ1, DBP6, MRX15, NOG2, ESF2, DSE4, HPF1, ZPS1, NOP8, RRP40, MED7, YOL131W, RPL25, TRM13, TRM11, RPS19A, RPL18A, PAP2, SHR5, IZH4, COQ3, TRM10,
